Mirogabalin (USAN/INN)
KEGG drug D11203

## Properties
  Formula: C12H19NO2
  Exact mass: 209.1416
  Mol weight: 209.28

## Efficacy
  Pain relief

## Targets
  CACNA2D1
  CACNA2D2

## Pathways of the targets
  MAPK signaling pathway (hsa04010)

## Classification
  Anatomical Therapeutic Chemical (ATC) classification > N NERVOUS SYSTEM > N02 ANALGESICS > N02B OTHER ANALGESICS AND ANTIPYRETICS > N02BF Gabapentinoids > N02BF03 Mirogabalin
  Target-based classification of drugs > Ion channels > Voltage-gated ion channels > Calcium channels > CACNA2D1
  Target-based classification of drugs > Ion channels > Voltage-gated ion channels > Calcium channels > CACNA2D2

## Comment
  Treatment of fibromyalgia
  ATC code: N02BF03
  Chemical structure group: DG02947
  Product (DG02947): D10790<JP>

## Cross-references
  CAS: 1138245-13-2
  PubChem: 384585181
  PDB-CCD: 8X9[PDBj]
